ARC15 (SGD:S000001324)
Organism: Saccharomyces cerevisiae S288C
Type: Gene Ontology causal activity model

Annotated activities:
- ARC15 has mRNA binding [direct assay: PMID 20844764]
- ARC15 acts in mitochondrion inheritance [mutant phenotype: PMID 11248049]
- ARC15 acts in actin cortical patch organization [mutant phenotype: PMID 10377407]
- ARC15 has protein-macromolecule adaptor activity; input ARP2; input Arp2/3 protein complex [mutant phenotype: PMID 10377407]
- ARC15 has protein-macromolecule adaptor activity; input ARC40; input Arp2/3 protein complex [mutant phenotype: PMID 10377407]
Other statements:
- ARC15 (part of Arp2/3 protein complex) [direct assay: PMID 10377407]